MSRB3: pathway-derived functional interactions
Reactome functional interaction network. Organism: Homo sapiens.

MSRB3 acts on [catalysis] TXN.